MNXR167165: reaction in the MetaNetX namespace

Reaction: 2-hydroxyglutarate + H(+) = (S)-alpha-hydroxyglutarate-gamma-lactone + H2O
Mass and charge balanced.
Compounds:
- 2-hydroxyglutarate (MNXM1101251; chebi:11596), C5H6O5, charge -2, SMILES O=C([O-])CCC(O)C(=O)[O-]
- H(+) (MNXM1; mnx:PROTON), H, charge 1, SMILES [H+]
- (S)-alpha-hydroxyglutarate-gamma-lactone (MNXM89495; chebi:73673), C5H5O4, charge -1, SMILES O=C1CC[C@@H](C(=O)[O-])O1
- H2O (WATER; mnx:WATER), H2O, charge 0, SMILES [H]O[H]

The same reaction in each source database:
- Rhea 36367: (S)-alpha-hydroxyglutarate-gamma-lactone + H2O = 2-hydroxyglutarate + H(+)
